L-histidine degradation into L-glutamate in Pseudomonas fluorescens (strain SBW25)

Class: Amino-acid degradation

Sub-pathway: N-formimidoyl-L-glutamate from L-histidine
Step 1 of 3: Histidine ammonia-lyase, gene hutH (PFLU_0367), UniProt Q8VMR3, EC 4.3.1.3
  L-histidine = trans-urocanate + NH4(+) [RHEA:21232]
  Location: Cytoplasm
  Evidence for the pathway: by sequence model
Step 2 of 3: Urocanate hydratase, gene hutU (PFLU_0361), UniProt C3K803, EC 4.2.1.49
  4-imidazolone-5-propanoate = trans-urocanate + H2O [RHEA:13101]
  Cofactors: NAD(+)
  Location: Cytoplasm
  Evidence for the pathway: by sequence model
